A KEGG ortholog group

## Functional classification
- KEGG Orthology (KO) > Brite Hierarchies > Protein families: genetic information processing > Transfer RNA biogenesis
- KEGG Orthology (KO) > Brite Hierarchies > Protein families: genetic information processing > Translation factors
- Transfer RNA biogenesis > Eukaryotic type > tRNA modification factors > Elongator related proteins
- Translation factors > Eukaryotic type > Elongation factors > Elongation associated factors

This ortholog is diphthamide biosynthesis protein 3.
KEGG ortholog K15455
Symbol: DPH3, KTI11

## Genes in model organisms
- Homo sapiens (human): DPH3
- Mus musculus (house mouse): Dph3, Gm47679
- Drosophila melanogaster (fruit fly): Dph3
- Caenorhabditis elegans (nematode): dph-3
- Saccharomyces cerevisiae (budding yeast): KTI11
- Arabidopsis thaliana (thale cress): AT2G15910
- Rattus norvegicus (rat): Dph3
- Danio rerio (zebrafish): dph3
- Schizosaccharomyces pombe (fission yeast): dph3
- Oryza sativa japonica (Japanese rice): 4341747

## References
- Sjolinder M et al. Characterisation of an evolutionary conserved protein interacting with the putative guanine nucleotide exchange factor DelGEF and modulating secretion. Exp Cell Res 294:68-76 (2004) doi:10.1016/j.yexcr.2003.09.033
- Liu S et al. Identification of the proteins required for biosynthesis of diphthamide, the target of bacterial ADP-ribosylating toxins on translation elongation factor 2. Mol Cell Biol 24:9487-97 (2004) doi:10.1128/MCB.24.21.9487-9497.2004
